Organism: Homo sapiens
Source: DisGeNet, disease

Members (13):
- ANGPTL4, APOA5, APOB, BCHE, CETP, CRP, GCKR, IFNA2, INS, LMF1, LPL, PLTP, PPARA

Category: Hypertriglyceridemia